(-)-curcuquinone (cpd28803) in ModelSEED biochemistry

formula C15H20O2, charge 0, mass 232.322

Synonyms: 2-methyl-5-(6-methylhept-5-en-2-yl)cyclohexa-2,5-diene-1,4-dione

Formed in:
- (E)-gamma-Bisabolene <=> (-)-curcuquinone (rxn28448)
Consumed in:
- 2 H+ + (-)-curcuquinone <=> (-)-curcuhydroquinone (rxn28449)